Organism: Homo sapiens
Source: PhosphoSitePlus regulatory sites

Modified sites with a known effect (8):
- S900 phosphorylation: NMLKLLRsAKNISSM | domain NMDAR2_C | function: receptor desensitization, inhibited | note: increase in synaptic NR current by phosphorylation of Ser-900, 929 | PMID 23503100
- S929 phosphorylation: ADFIQRGsLIMDMVS | domain NMDAR2_C | function: activity, induced; receptor desensitization, inhibited | PMID 23503100; 34252035
- Y1105 phosphorylation: CSEVERTyLKTKSSS | domain NMDAR2_C | function: activity, induced | note: potentiation of receptor currents mediated by Src | PMID 10195142
- Y1267 phosphorylation: PATGEQVyQQDWAQN | domain NMDAR2_C | function: activity, induced | note: potentiation of receptor currents mediated by Src | PMID 10195142
- Y1292 phosphorylation: RISRQHSyDNIVDKP | domain NMDAR2_C | function: activity, induced | note: leptin-induced beta-cell membrane potentiation | PMID 33037073
- Y1325 phosphorylation: RLLEGNFyGSLFSVP | domain NMDAR2_C | function: activity, induced | PMID 19834457
- Y1387 phosphorylation: GRCPSDPyKHSLPSQ | domain NMDAR2_C | function: activity, induced | note: potentiation of receptor currents mediated by Src; leptin-induced beta-cell membrane potentiation | PMID 10195142; 33037073
- S1459 phosphorylation: RVYKKMPsIESDV__ | domain NMDAR2_C | function: molecular association, regulation; receptor recycling, induced | process: neural plasticity | protein binding: SNX27 (induced); PSD-95 (disrupted) | PMID 32877683; 34233182

Protein: GRIN2A (glutamate ionotropic receptor NMDA type subunit 2A)
Protein type: Channel, ligand-gated; Membrane protein, integral; Membrane protein, multi-pass
UniProt: Q12879
